LexA regulon
Bifidobacterium longum subsp. infantis ATCC 15697, RegPrecise 3

Biological process: SOS response
Effector: DNA damage
Regulator family: LexA
Regulator locus tag: Blon_0842
Regulog: LexA - Bifidobacteriaceae
Regulator type: Transcription factor
Regulation mode: repressor
Size: 10 genes in 7 operons
Method: comparative genomics reconstruction; positions are relative to the first gene's start codon

Regulated operons:
- rarA. Site: TCGAACGTCTGTTCGA at -39 (score 5.9). Genes: rarA (Blon_0716): Recombination factor protein RarA.
- recA-recX. Site: TCGAACAGATGTTCGT at -173 (score 5.6). Genes: recA (Blon_0949): Recombinase A; recX (Blon_0950): Regulatory protein RecX.
- lexA. Sites: TCGAACAGATGTTCTA at -136 (score 5.9); TCGAACAACTGTTCTT at -120 (score 5.2); TGGCACAAATGTTCGA at -100 (score 5); TCGAACAGATGTTTGA at -67 (score 5.7). Genes: lexA (Blon_0842): SOS-response repressor and protease LexA (EC 3.4.21.88).
- lhr. Site: TCGTACATATGTACGA at -8 (score 5.2). Genes: lhr (Blon_0964): Probable ATP-dependent helicase lhr (EC 3.6.1.-).
- ruvA-ruvB. Site: TCGAACAGATGTTCGA at -50 (score 6.2). Genes: ruvA (Blon_1157): Holliday junction DNA helicase RuvA; ruvB (Blon_1158): Holliday junction DNA helicase RuvB.
- uvrA-uvrC. Site: TCGAACAAGCGTTCGA at -204 (score 5.6). Genes: uvrA (Blon_1082): Excinuclease ABC subunit A; uvrC (Blon_1083): Excinuclease ABC subunit C.
- dinP1. Site: TCGAACAAATGTTCGA at -64 (score 6.1). Genes: dinP1 (Blon_1951): DNA polymerase IV (EC 2.7.7.7).
